Regulon: LiuR regulon
Organism: Pseudoalteromonas atlantica T6c
Source: RegPrecise 3
Regulator type: Transcription factor
Regulation mode: repressor
Size: 14 genes in 4 operons
Method: comparative genomics reconstruction; positions are relative to the first gene's start codon
Biological process: Branched-chain amino acid degradation
Regulator family: MerR
Regulator locus tag: Patl_2924
Regulog: LiuR - Alteromonadales

Regulated operons:
- liuR-liuA-liuB-liuC-liuD-liuE. Sites: CTTTACCTTTACGTTAAG at -109 (score 5.7); CTTTACGTAAACGTAAAG at -86 (score 6.1). Genes: liuR (Patl_2924): Predicted transcriptional regulator LiuR of leucine degradation pathway, MerR family; liuA (Patl_2925): Isovaleryl-CoA dehydrogenase (EC 1.3.99.10); liuB (Patl_2926): Methylcrotonyl-CoA carboxylase carboxyl transferase subunit (EC 6.4.1.4); liuC (Patl_2927): Methylglutaconyl-CoA hydratase (EC 4.2.1.18); liuD (Patl_2928): Methylcrotonyl-CoA carboxylase biotin-containing subunit (EC 6.4.1.4); liuE (Patl_2929): Hydroxymethylglutaryl-CoA lyase (EC 4.1.3.4).
- ivdB-ivdC-ivdE-ivdF-ivdG. Site: ACTGACGTTAACGTAAAG at -102 (score 5.4). Genes: ivdB (Patl_0948): Methylmalonate-semialdehyde dehydrogenase (EC 1.2.1.27); ivdC (Patl_0949): Branched-chain acyl-CoA dehydrogenase (EC 1.3.99.12); ivdE (Patl_0950): Enoyl-CoA hydratase [valine degradation] (EC 4.2.1.17) / Enoyl-CoA hydratase [isoleucine degradation] (EC 4.2.1.17); ivdF (Patl_0951): 3-hydroxyisobutyrate dehydrogenase (EC 1.1.1.31); ivdG (Patl_0952): 3-hydroxyacyl-CoA dehydrogenase [isoleucine degradation] (EC 1.1.1.35).
- ivdA. Sites: CTTTACGTTTACGTAAAG at -211 (score 6.3); CTTAACGTAAAGGTAAAG at -188 (score 5.2). Genes: ivdA (Patl_2923): 3-ketoacyl-CoA thiolase [isoleucine degradation] (EC 2.3.1.16).
- etfB-etfA. Site: GTTGACGTGTACGTCAAC at -32 (score 5.3). Genes: etfB (Patl_2146): Electron transfer flavoprotein, beta subunit; etfA (Patl_2145): Electron transfer flavoprotein, alpha subunit.
